SECISBP2: innate immunity interactions
Curated in InnateDB. Organism: Homo sapiens.

APP interacts with SECISBP2 (physical association). protein array, PMID 21832049